# TGF-beta/Smad signaling pathway
Organism: Homo sapiens
Source: CPAD, pathway

Members (3):
PPM1A, SULF1, TGFB1